Caption: Canonical, Noncanonical, and Endoglin/ALK-1 signaling pathways. Both Canonical and Endoglin/ALK-1 TGF-Beta signaling is mediated by the phosphorylation of distinct receptor Smad proteins. Nuclear translocation requires Co-Smad binding in both pathways. Inside the nucleus, R- and Co-Smads form a complex with transcription factors to either repress or activate TGF-Beta related gene expression. The noncanonical pathway is mediated by TGFBRI, TRAF6, and TAK1 and results in the phosphorylation of MAPKs such as Erk1/2, JNK, and p38. These MAPKs can re-enter the Smad-dependent pathway through phosphorylation or mediate downstream signaling through other Smad-independent pathways. The lightning bolts represent mutations to the indicated proteins causative of the syndromes listed in red.
Paper: Connective Tissue Disorders and Cardiovascular Complications: The Indomitable Role of Transforming Growth Factor-Beta Signaling. Jason B. Wheeler, et al. Adv Exp Med Biol. ;1348:161-184. PMC8905527, F1
Pathway figure: Connective Tissue Disorders and Cardiovascular Complications: The Indomitable Role of Transforming Growth Factor-Beta Signaling
